Data on one enzyme class from the literature (BRENDA)
Reaction: 3 malonyl-CoA + benzoyl-CoA = 4 CoA + 3,5-dihydroxybiphenyl + 4 CO2

Natural substrates and products:
- the enzyme also catalyzes the reaction of EC 2.3.1.208, 4-hydroxycoumarin synthase, with malonyl-CoA and 2-hydroxybenzoyl-CoA, i.e. salicoyl-CoA, as substrates forming 4-hydroxycoumarin, no formation of 2',3,5-trihydroxybiphenyl. BIS2 exhibits highest affinity for benzoyl-CoA. The turnover rate is slightly higher with salicoyl-CoA; Malus domestica [Chizzali 2012b]
- the enzyme also catalyzes the reaction of EC 2.3.1.208, 4-hydroxycoumarin synthase, with malonyl-CoA and 2-hydroxybenzoyl-CoA, i.e. salicoyl-CoA, as substrates forming 4-hydroxycoumarin, no formation of 2',3,5-trihydroxybiphenyl. BIS3 exhibits highest affinity for benzoyl-CoA. The turnover rate is slightly higher with salicoyl-CoA; Malus domestica [Chizzali 2012b]
- the enzyme also catalyzes the reaction of EC 2.3.1.208, 4-hydroxycoumarin synthase, with malonyl-CoA and 2-hydroxybenzoyl-CoA, i.e. salicoyl-CoA, as substrates forming 4-hydroxycoumarin, no formation of 2',3,5-trihydroxybiphenyl. BIS4 exhibits highest affinity for benzoyl-CoA. The turnover rate is slightly higher with salicoyl-CoA; Malus domestica [Chizzali 2012b]
- 3 malonyl-CoA + benzoyl-CoA -> 4 CoA + 3,5-dihydroxybiphenyl + 4 CO2; Malus sylvestris, Malus domestica, Chaenomeles japonica, Pyrus communis, Rhaphiolepis bibas, Sorbus aucuparia, Photinia glabra, Rhaphiolepis umbellata, Aronia arbutifolia, Chaenomeles cathayensis, Malus sieversii [Chizzali 2012a, Chizzali 2012b, Stewart 2017]
- 3 malonyl-CoA + benzoyl-CoA -> 4 CoA + 3,5-dihydroxybiphenyl + 4 CO2 (the enzyme is involved in biphenyl biosynthesis. Pyrus pyrifolia cell cultures respond to yeast extract treatment by accumulating benzoate-derived biphenyl phytoalexins, namely, noraucuparin and aucuparin); Pyrus pyrifolia [Saini 2017]
- malonyl-CoA + benzoyl-CoA -> CoA + 3,5-dihydroxybiphenyl + CO2; Sorbus aucuparia [Beerhues 2007]
- malonyl-CoA + benzoyl-CoA -> CoA + 3,5-dihydroxybiphenyl + CO2 (enzyme is involved in the production of the phytoalexin aucuparin); Sorbus aucuparia [Liu 2004]

Substrates and products:
- benzoyl-CoA is the preferred starter substrate. Enzyme does not accept 4-hydroxybenzoyl-CoA or CoA-linked cinnamic acids such as 4-coumaroyl-CoA; Sorbus aucuparia [Liu 2007]
- the enzyme also catalyzes the reaction of EC 2.3.1.208, 4-hydroxycoumarin synthase, with malonyl-CoA and 2-hydroxybenzoyl-CoA, i.e. salicoyl-CoA, as substrates forming 4-hydroxycoumarin, no formation of 2',3,5-trihydroxybiphenyl; Sorbus aucuparia [Chizzali 2012a]
- 2-hydroxybenzoyl-CoA + malonyl-CoA -> 4-hydroxycoumarin + CoA + CO2; Sorbus aucuparia [Beerhues 2009, Liu 2010]
- 3 malonyl-CoA + benzoyl-CoA -> 4 CoA + 3,5-dihydroxybiphenyl + 4 CO2; Pyrus pyrifolia [Saini 2017]
- 3 malonyl-CoA + benzoyl-CoA -> 4 CoA + 3,5-dihydroxybiphenyl + 4 CO2 (benzoyldiacetic acid lactone (6-phenyl-4-hydroxy-2-pyrone) is formed as a minor by-product); Pyrus communis [Chizzali 2016]
- 3 malonyl-CoA + salicoyl-CoA -> 4 CoA + 4-hydroxycoumarin + 4 CO2 (benzoyldiacetic acid lactone (6-phenyl-4-hydroxy-2-pyrone) is formed as a minor by-product); Pyrus communis [Chizzali 2016]
- malonyl-CoA + 2-hydroxybenzoyl-CoA -> CoA + 2-hydroxybenzoyltriacetic acid lactone + CO2 (11% of the activity with benzoyl-CoA without acidification, 86% of the activity with benzoyl-CoA with acidification; product: derailment product); Sorbus aucuparia [Liu 2004]
- malonyl-CoA + 2-hydroxybenzoyl-CoA -> CoA + 2-hydroxybenzoyltriacetic acid lactone + CO2 (52% of the activity with benzoyl-CoA); Sorbus aucuparia [Liu 2007]
- malonyl-CoA + 3-hydroxybenzoyl-CoA -> CoA + 3-hydroxycoumarin (8% of the activity with benzoyl-CoA without acidification, 22% of the activity with benzoyl-CoA with acidification); Sorbus aucuparia [Liu 2004]
- malonyl-CoA + 3-hydroxybenzoyl-CoA -> CoA + ? + CO2 (68% of the activity with benzoyl-CoA); Sorbus aucuparia [Liu 2007]
- malonyl-CoA + benzoyl-CoA -> CoA + 3,5-dihydroxybiphenyl + CO2; Sorbus aucuparia [Liu 2004, Beerhues 2009, Liu 2010]
- malonyl-CoA + benzoyl-CoA -> CoA + 3,5-dihydroxybiphenyl + CO2 (product: low amounts of benzoyldiacetic acid lactone are synthesized as derailment product); Sorbus aucuparia [Liu 2007]
- malonyl-CoA + isobutyryl-CoA -> CoA + ? (5% of the activity with benzoyl-CoA without acidification, 15% of the activity with benzoyl-CoA with acidification); Sorbus aucuparia [Liu 2004]

Activators (+):
- DTT (stimulates); Sorbus aucuparia [Liu 2004]

Inhibitors (-):
- no substrate inhibition by salicoyl-CoA up to 0.05 mM; no substrate inhibition by salicoyl-CoA up to 0.05 mM; no substrate inhibition by salicoyl-CoA up to 0.05 mM; Malus domestica [Chizzali 2012b]
- benzoyl-CoA (benzoyl-CoA causes inhibition of BIS2 activity at concentrations above 0.015 mM; benzoyl-CoA causes inhibition of BIS3 activity at concentrations above 0.015 mM; benzoyl-CoA causes inhibition of BIS4 activity at concentrations above 0.015 mM); Malus domestica [Chizzali 2012b]

KM:
- 0.0005 mM for benzoyl-CoA (pH 7.0, 37°C); Malus domestica [Stewart 2017]
- 0.00068 mM for malonyl-CoA (pH 7.0, 37°C); Malus domestica [Stewart 2017]
- 0.0007 mM for benzoyl-CoA; Sorbus aucuparia [Liu 2010]
- 0.0008 mM for 2-hydroxybenzoyl-CoA; Sorbus aucuparia [Liu 2010]
- 0.0008 mM for benzoyl-CoA (pH 7.0, 37°C); Malus domestica [Stewart 2017]
- 0.0009 mM for benzoyl-CoA (pH 7.0, 35°C); Pyrus communis [Chizzali 2016]
- 0.0011 mM for benzoyl-CoA (pH 7.0, 35°C); Pyrus communis [Chizzali 2016]
- 0.0014 mM for benzoyl-CoA; Sorbus aucuparia [Liu 2010]
- 0.0016 mM for benzoyl-CoA; Sorbus aucuparia [Liu 2010]
- 0.0023 mM for 2-hydroxybenzoyl-CoA; Sorbus aucuparia [Liu 2010]
- 0.0032 mM for 2-hydroxybenzoyl-CoA; Sorbus aucuparia [Liu 2010]
- 0.0041 mM for malonyl-CoA (pH 7.0, 37°C); Malus domestica [Stewart 2017]
- 0.0062 mM for malonyl-CoA; Sorbus aucuparia [Liu 2010]
- 0.0068 mM for malonyl-CoA (pH 7.0, 37°C); Malus domestica [Stewart 2017]
- 0.01 mM for malonyl-CoA; Sorbus aucuparia [Liu 2010]
- 0.0101 mM for malonyl-CoA; Sorbus aucuparia [Liu 2010]
- 0.0116 mM for malonyl-CoA (pH 7.0, 35°C); Pyrus communis [Chizzali 2016]
- 0.0137 mM for malonyl-CoA (pH 7.0, 35°C); Pyrus communis [Chizzali 2016]
- 0.0784 mM for salicoyl-CoA (pH 7.0, 35°C); Pyrus communis [Chizzali 2016]
- 0.0952 mM for salicoyl-CoA (pH 7.0, 35°C); Pyrus communis [Chizzali 2016]
- 0.326 mM for malonyl-CoA (pH 7.0, 35°C); Pyrus communis [Chizzali 2016]
- 0.389 mM for malonyl-CoA (pH 7.0, 35°C); Pyrus communis [Chizzali 2016]
- 0.7 mM for benzoyl-CoA (pH 7.0, 35°C); Sorbus aucuparia [Liu 2007]
- 6.2 mM for malonyl-CoA (pH 7.0, 35°C); Sorbus aucuparia [Liu 2007]

kcat:
- 0.0045 s-1 for 2-hydroxybenzoyl-CoA; Sorbus aucuparia [Liu 2010]
- 0.00717 s-1 for benzoyl-CoA; Sorbus aucuparia [Liu 2010]
- 0.0072 s-1 for benzoyl-CoA (pH 7.0, 35°C); Sorbus aucuparia [Liu 2007]
- 0.01483 s-1 for benzoyl-CoA; Sorbus aucuparia [Liu 2010]
- 0.017 s-1 for benzoyl-CoA; Sorbus aucuparia [Liu 2010]
- 0.02933 s-1 for 2-hydroxybenzoyl-CoA; Sorbus aucuparia [Liu 2010]
- 0.035 s-1 for benzoyl-CoA (pH 7.0, 35°C); Pyrus communis [Chizzali 2016]
- 0.037 s-1 for 2-hydroxybenzoyl-CoA; Sorbus aucuparia [Liu 2010]
- 0.055 s-1 for benzoyl-CoA (pH 7.0, 35°C); Pyrus communis [Chizzali 2016]
- 0.135 s-1 for benzoyl-CoA (pH 7.0, 37°C); Malus domestica [Stewart 2017]
- 0.283 s-1 for benzoyl-CoA (pH 7.0, 37°C); Malus domestica [Stewart 2017]
- 0.77 s-1 for salicoyl-CoA (pH 7.0, 35°C); Pyrus communis [Chizzali 2016]
- 0.89 s-1 for salicoyl-CoA (pH 7.0, 35°C); Pyrus communis [Chizzali 2016]

kcat/KM:
- 10.18 mM-1 s-1 for benzoyl-CoA; Sorbus aucuparia [Liu 2010]
- 10.63 mM-1 s-1 for benzoyl-CoA; Sorbus aucuparia [Liu 2010]
- 10.99 mM-1 s-1 for benzoyl-CoA; Sorbus aucuparia [Liu 2010]
- 11.49 mM-1 s-1 for 2-hydroxybenzoyl-CoA; Sorbus aucuparia [Liu 2010]
- 12.72 mM-1 s-1 for 2-hydroxybenzoyl-CoA; Sorbus aucuparia [Liu 2010]
- 270 mM-1 s-1 for benzoyl-CoA (pH 7.0, 37°C); Malus domestica [Stewart 2017]
- 350 mM-1 s-1 for benzoyl-CoA (pH 7.0, 37°C); Malus domestica [Stewart 2017]
- 353.75 mM-1 s-1 for benzoyl-CoA (pH 7.0, 37°C); Malus domestica [Stewart 2017]
- 38.9 mM-1 s-1 for benzoyl-CoA (pH 7.0, 35°C); Pyrus communis [Chizzali 2016]
- 5.625 mM-1 s-1 for 2-hydroxybenzoyl-CoA; Sorbus aucuparia [Liu 2010]
- 50 mM-1 s-1 for benzoyl-CoA (pH 7.0, 35°C); Pyrus communis [Chizzali 2016]
- 9.3 mM-1 s-1 for salicoyl-CoA (pH 7.0, 35°C); Pyrus communis [Chizzali 2016]
- 9.8 mM-1 s-1 for salicoyl-CoA (pH 7.0, 35°C); Pyrus communis [Chizzali 2016]

Function:
- biphenyls exhibit stronger antibacterial activity than structurally related dibenzofurans do, occurrence of dibenzofuran phytoalexins in species of the Pyrinae, overview; Malus sylvestris, Malus domestica, Chaenomeles japonica, Pyrus communis, Rhaphiolepis bibas, Sorbus aucuparia, Photinia glabra, Rhaphiolepis umbellata, Aronia arbutifolia, Chaenomeles cathayensis, Malus sieversii [Chizzali 2012a]
- evolution (biphenyl synthase, BIS, is a type III polyketide synthase); Malus domestica [Chizzali 2012b]
- evolution (crystal structures of biphenyl synthase from Malus domestica and benzophenone synthase from Hypericum androsaemum are compared with the structure of an archetypal type III polyketide synthase - chalcone synthase from Malus domestica. The results illuminate structural determinants of benzoic acid-specific type III PKSs and expand the understanding of the evolution of specialized metabolic pathways in plants); Malus domestica [Stewart 2017]
- evolution (the type-III polyketide synthase biphenyl synthase is encoded by a gene family, members of which are differentially regulated); Malus sylvestris, Malus domestica, Chaenomeles japonica, Pyrus communis, Rhaphiolepis bibas, Sorbus aucuparia, Photinia glabra, Rhaphiolepis umbellata, Aronia arbutifolia, Chaenomeles cathayensis, Malus sieversii [Chizzali 2012a]
- metabolism (BIS is the key enzyme of biphenyl metabolism, producing for instance 3,5-dihydroxybiphenyl which is the precursor of the phytoalexins of the Maloideae.); Sorbus aucuparia [Beerhues 2009, Liu 2010]
- metabolism (biphenyl synthase 1 is the key enzyme of the biphenyl biosynthetic pathway and aucuparin accumulation); Sorbus aucuparia [Qiu 2012]
- metabolism (biphenyl synthase is the key enzyme that forms the carbon skeleton, it is involved in biosynthesis of aucuparin); Malus sylvestris, Malus domestica, Chaenomeles japonica, Pyrus communis, Rhaphiolepis bibas, Photinia glabra, Rhaphiolepis umbellata, Aronia arbutifolia, Chaenomeles cathayensis, Malus sieversii [Chizzali 2012a]
- metabolism (biphenyl synthase is the key enzyme that forms the carbon skeleton, it is involved in biosynthesis of aucuparin. Biosynthetic reactions leading to biphenyl and dibenzofuran phytoalexins in cell cultures of Sorbus aucuparia, overview); Sorbus aucuparia [Chizzali 2012a]
- metabolism (the enzyme is involved in biphenyl biosynthesis. Pyrus pyrifolia cell cultures respond to yeast extract treatment by accumulating benzoate-derived biphenyl phytoalexins, namely, noraucuparin and aucuparin); Pyrus pyrifolia [Saini 2017]
- physiological function (biphenyl synthase is induced by elicitors, e.g. phytopathogen infection. In stems infected with Erwinia amylovora the transition zone between necrotic and healthy tissues is the accumulation site of biphenyl and dibenzofuran phytoalexins and of expression of biphenyl synthase); Malus domestica [Chizzali 2012b]
- physiological function (biphenyls, whose biosynthesis involves the biphenyl synthase, and dibenzofurans are the phytoalexins of the Pyrinae, corresponding to the Maloideae, a subfamily of the plant family Rosaceae. Occurrence of biphenyl phytoalexins in species of the Pyrinae, overview); Malus sylvestris, Malus domestica, Chaenomeles japonica, Pyrus communis, Rhaphiolepis bibas, Sorbus aucuparia, Photinia glabra, Rhaphiolepis umbellata, Aronia arbutifolia, Chaenomeles cathayensis, Malus sieversii [Chizzali 2012a]

Expression:
- up-regulated (BIS is only expressed when plant is infected with microorganisms); Sorbus aucuparia [Beerhues 2009]
- up-regulated (addition of yeast extract to the cell cultures results in a burst of reactive oxygen species, H2O2 and O2-, followed by transcriptional activation of the biphenyl synthase 1 gene BIS1. Endogenous generation of H2O2, by superoxide dismutase, rather than that of O2- is akey factor in YE-induced accumulation of biphenyl phytoalexins in cell cultures of Sorbus aucuparia); Sorbus aucuparia [Qiu 2012]
- up-regulated (infection with Erwinia amylovora induces the enzyme); Malus domestica [Chizzali 2012b]
- up-regulated (infection with Erwinia amylovora induces the enzyme. In cell cultures of apple cultivar Cox Orange, expression of BIS2 gene is observed after the addition of an autoclaved Erwinia amylovora suspension, BIS3 protein is accumulated in the transition zone of stems in the parenchyma of the bark at the junctions between neighboring cortical parenchyma cells); Malus domestica [Chizzali 2012b]
- up-regulated (the BIS3 gene is reduced in response to inoculation with Erwinia amylovora in stems of cv. Holsteiner Cox with highest transcript levels in the transition zone between necrotic and healthy tissues. In cell cultures of apple cultivar Cox Orange, expression of BIS3 gene is observed after the addition of an autoclaved Erwinia amylovora suspension, BIS3 protein is accumulated in the transition zone of stems in the parenchyma of the bark at the junctions between neighboring cortical parenchyma cells); Malus domestica [Chizzali 2012b]
- up-regulated (the enzyme is induced by elicitors); Malus sylvestris, Malus domestica, Chaenomeles japonica, Pyrus communis, Rhaphiolepis bibas, Sorbus aucuparia, Photinia glabra, Rhaphiolepis umbellata, Aronia arbutifolia, Chaenomeles cathayensis, Malus sieversii [Chizzali 2012a]
- up-regulated (the relative transcript levels increases up to 800fold in cultivar Harrow Sweet after Erwinia amylovora inoculation); Pyrus communis [Chizzali 2016]
- up-regulated (the relative transcript levels increases up to 800fold in cultivar Harrow Sweet after Erwinia amylovora inoculation, in cultivars Conference and Alexander Lucas up to 1000fold); Pyrus communis [Chizzali 2016]
- up-regulated (transient induction by treatment with an elicitor preparation from the scab-causing fungus, Venturia inaequalis. Expression of BIS1 is strongly upregulated within 3 h, reaches a maximum at 6 h and decreases thereafter continuously); Sorbus aucuparia [Khalil 2015]

Localisation:
- cell surface (detection of enzyme in discrete globules and at the surface of cells treated with an suspension of Erwinia amylovora); Sorbus aucuparia [Reckwell 2014]
- cytoplasm (fluorescent reporter fusions are localized to the cytoplasm of Nicotiana benthamiana leaf epidermis cells); Sorbus aucuparia [Khalil 2015]
- plasmodesma (detection of enzyme in discrete globules and at the surface of cells treated with an suspension of Erwinia amylovora); Sorbus aucuparia [Reckwell 2014]

Source tissue:
- cell culture; Sorbus aucuparia [Chizzali 2012a, Qiu 2012]
- cell culture (yeast-extract-treated); Sorbus aucuparia [Liu 2004]
- leaf; Malus domestica [Chizzali 2012b]
- leaf (expressed in cultivar Harrow Sweet, not in Alexander Lucas and Conference after inoculation with Erwinia amylovora. No expression of the PcBIS1 gene in the healthy leaves); Pyrus communis [Chizzali 2016]
- leaf (expressed in cultivars Harrow Sweet, Alexander Lucas and Conference after inoculation with Erwinia amylovora. No expression of the PcBIS2 gene in the healthy leaves); Pyrus communis [Chizzali 2016]
- leaf (very low expression of BIS2); Malus domestica [Chizzali 2012b]
- shoot (Erwinia amylovora infected); Malus domestica [Chizzali 2012b]
- shoot (Erwinia amylovora infected, high expression levels of BIS3); Malus domestica [Chizzali 2012b]
- stem (transition zone of the stem, expressed in cultivar Harrow Sweet, not in Alexander Lucas and Conference after inoculation with Erwinia amylovora); Pyrus communis [Chizzali 2016]
- stem (transition zone of the stem, expressed in cultivars Harrow Sweet, Alexander Lucas and Conference after inoculation with Erwinia amylovora); Pyrus communis [Chizzali 2016]

Subunits:
- x * 43000, recombinant His-tagged BIS enzyme, SDS-PAGE; Malus domestica [Chizzali 2012b]

Molecular weight:
- 42960 Da (calculated from sequence); Pyrus communis [Chizzali 2016]
- 43000 Da; Sorbus aucuparia [Liu 2010]
- 43000 Da (x * 43000, recombinant His-tagged BIS enzyme, SDS-PAGE); Malus domestica [Chizzali 2012b]
- 43050 Da (calculated from sequence); Pyrus communis [Chizzali 2016]
- 43100 Da; Sorbus aucuparia [Liu 2010]

pH optimum:
- 6.5; Sorbus aucuparia [Liu 2004]
- 6.5-7; Sorbus aucuparia [Liu 2007, Liu 2010]
- 7-7.5; Malus domestica, Pyrus communis [Chizzali 2012b, Chizzali 2016]
- 7.5; Pyrus communis [Chizzali 2016]

Temperature optimum:
- 30 °C; Pyrus communis [Chizzali 2016]
- 35 °C; Sorbus aucuparia, Pyrus communis [Liu 2004, Liu 2007, Liu 2010, Chizzali 2016]
- 35-40 °C; Malus domestica [Chizzali 2012b]

pI:
- 5.45; Sorbus aucuparia [Liu 2010]
- 6.42; Sorbus aucuparia [Liu 2010]

Crystal structure:
- hanging-drop vapor-diffusion method using buffered protein solutions (10-15 mg/ml) mixed with equal volumes of the reservoir solution and incubated at 4°C. Crystal structures of biphenyl synthase from Malus domestica and benzophenone synthase from Hypericum androsaemum are compared with the structure of an archetypal type III polyketide synthase - chalcone synthase from Malus domestica; Malus domestica [Stewart 2017]
- hanging-drop vapor-diffusion method, incubation at 4°C. Crystal structures of biphenyl synthase from Malusx02domestica and benzophenone synthase from Hypericum androsaemum are compared with the structure of an archetypal type III polyketide synthase: chalcone synthase from Malus domestica. Both biphenyl synthase and benzophenone synthase contain mutations that reshape their active-site cavities to prevent the binding of 4-coumaroyl-CoA and to favor the binding of small hydrophobic substrates. The active-site cavities of biphenyl synthase and benzophenone synthase also contain a novel pocket associated with their chain-elongation and cyclization reactions; Malus domestica [Stewart 2017]

Cloning:
- expressed in Escherichia coli as N-terminally 6His-tagged protein; Sorbus aucuparia [Liu 2010]
- expression in Escherichia coli; Pyrus communis [Chizzali 2016]
- gene MdBIS1, DNA and amino acid sequence determination and analysis, phylogenetic tree, the BIS1 cDNA cloned from cv. Holsteiner Cox contains an early stop codon atposition 211 to 213 and does not yield a functional enzyme; Malus domestica [Chizzali 2012b]
- gene MdBIS2, DNA and amino acid sequence determination and analysis, phylogenetic tree, functional expression of N-terminally His6-tagged BIS2 in Escherichia coli; Malus domestica [Chizzali 2012b]
- gene MdBIS4, DNA and amino acid sequence determination and analysis, phylogenetic tree, functional expression of N-terminally His6-tagged BIS4 in Escherichia coli; Malus domestica [Chizzali 2012b]
- genes MdBIS3, DNA and amino acid sequence determination and analysis, phylogenetic tree, functional expression of N-terminally His6-tagged BIS3 in Escherichia coli; Malus domestica [Chizzali 2012b]

Purification:
- purified by affinity chromatography on a nickel-nitrilotriacetic acid (Ni-NTA) agarose matrix; Sorbus aucuparia [Liu 2010]
- recombinant N-terminally His6-tagged BIS2, BIS3, and BIS4 from Escherichia coli; Malus domestica [Chizzali 2012b]
- recombinant N-terminally His6-tagged BIS3 from Escherichia coli; Malus domestica [Chizzali 2012b]
- recombinant N-terminally His6-tagged BIS4 from Escherichia coli; Malus domestica [Chizzali 2012b]

Enzyme: EC 2.3.1.177: 3,5-dihydroxybiphenyl synthase.
Class: Transferases > Acyltransferases > Transferring groups other than aminoacyl groups
Synonyms: biphenyl synthase, BIS, BIS1, BIS2, BIS3, BIS4
MetaCyc pathways: 4-hydroxycoumarin and dicoumarol biosynthesis; aucuparin biosynthesis; hyperxanthone E biosynthesis; tetrahydroxyxanthone biosynthesis (from benzoate)
BRENDA pathways: benzoyl-CoA degradation
Protein:
- Sorbus aucuparia, Aronia arbutifolia, Chaenomeles cathayensis, Chaenomeles japonica, Malus domestica, Malus sieversii, Malus sylvestris, Photinia glabra, Pyrus communis, Rhaphiolepis bibas, Rhaphiolepis umbellata, Pyrus pyrifolia [Liu 2004, Beerhues 2007, Beerhues 2009, Chizzali 2012a, Saini 2017]
- gene BIS1; Sorbus aucuparia [Qiu 2012]
- A0A1B1PJB0, A0A1B1PJB7 (A0A1B1PJB0: cultivars: Conference, Harrow Sweet and Alexander Lucas; A0A1B1PJB7: cultivars: Conference, Harrow Sweet and Alexander Lucas); Pyrus communis [Chizzali 2016]
- BIS1 (Q27Z07); Sorbus aucuparia [Reckwell 2014, Khalil 2015]
- BIS1 (Q27Z07) (enzyme expression is rapidly, strongly and transiently induced by yeast extract treatment); Sorbus aucuparia [Liu 2007]
- BIS2 (D2DRC4), BIS3 (D2DRC5), BIS1 (Q27Z07); Sorbus aucuparia [Liu 2010]
- H2FL89, H2FL90, H2FL91, CKL8 (Q39052) (H2FL89: BIS2; cvs. Holsteiner Cox and Cox Orange, gene MdBIS2; H2FL90: BIS3; cvs. Holsteiner Cox and Cox Orange, gene MdBIS3; H2FL91: BIS4; cvs. Holsteiner Cox and Cox Orange, gene MdBIS4; CKL8 (Q39052): BIS1; cvs. Holsteiner Cox and Cox Orange, genes MdBIS1); Malus domestica [Chizzali 2012b]
- K9MS05, K9MST3; Malus domestica [Stewart 2017]
Names used:
- biphenyl synthase; Sorbus aucuparia, Pyrus pyrifolia [Beerhues 2007, Beerhues 2009, Saini 2017]
- biphenyl synthase (enzyme belongs to the type III polyketide synthases); Sorbus aucuparia [Liu 2010]
- BIS; Sorbus aucuparia, Malus sylvestris, Malus domestica, Chaenomeles japonica, Pyrus communis, Rhaphiolepis bibas, Photinia glabra, Rhaphiolepis umbellata, Aronia arbutifolia, Chaenomeles cathayensis, Malus sieversii, Pyrus pyrifolia [Liu 2004, Beerhues 2007, Beerhues 2009, Chizzali 2012a, Chizzali 2012b, Saini 2017]
- BIS (enzyme belongs to the type III polyketide synthases); Sorbus aucuparia [Liu 2010]
- BIS1; Sorbus aucuparia [Liu 2010, Qiu 2012, Khalil 2015]
- BIS1 biphenyl synthase; Malus domestica [Stewart 2017]
- BIS2; Malus domestica [Chizzali 2012b]
- BIS2 (enzyme belongs to the type III polyketide synthases, prefering 2-hydroxybenzoyl-CoA as a starter molecule instead of benzoyl-CoA); Sorbus aucuparia [Liu 2010]
- BIS3; Malus domestica [Chizzali 2012b]
- BIS3 (enzyme belongs to the type III polyketide synthases, prefering 2-hydroxybenzoyl-CoA as a starter molecule instead of benzoyl-CoA); Sorbus aucuparia [Liu 2010]
- BIS3 biphenyl synthase; Malus domestica [Stewart 2017]
- BIS4; Malus domestica [Chizzali 2012b]
- MdBIS1; Malus domestica [Stewart 2017]
- MdBIS3; Malus domestica [Stewart 2017]
- PcBIS1; Pyrus communis [Chizzali 2016]
- PcBIS2; Pyrus communis [Chizzali 2016]

References:
[Liu 2004] Liu, B.; Beuerle, T.; Klundt, T.; Beerhues, L. Biphenyl synthase from yeast-extract-treated cell cultures of Sorbus aucuparia (2004), Planta, 218, 492-496.
[Liu 2007] Liu, B.; Raeth, T.; Beuerle, T.; Beerhues, L. Biphenyl synthase, a novel type III polyketide synthase (2007), Planta, 225, 1495-1503.
[Beerhues 2007] Beerhues, L.; Liu, B.; Raeth, T.; Klundt, T.; Beuerle, T.; Bocola, M. Benzoic acid-specific type III polyketide synthases (2007), ACS Symp. Ser., 955, 97-108.
[Beerhues 2009] Beerhues, L.; Liu, B. Biosynthesis of biphenyls and benzophenones-evolution of benzoic acid-specific type III polyketide synthases in plants (2009), Phytochemistry, 70, 1719-1727.
[Liu 2010] Liu, B.; Raeth, T.; Beuerle, T.; Beerhues, L. A novel 4-hydroxycoumarin biosynthetic pathway (2010), Plant Mol. Biol., 72, 17-25.
[Chizzali 2012a] Chizzali, C.; Beerhues, L. Phytoalexins of the pyrinae: biphenyls and dibenzofurans (2012), Beilstein J. Org. Chem., 8, 613-620.
[Chizzali 2012b] Chizzali, C.; Gaid, M.M.; Belkheir, A.K.; Haensch, R.; Richter, K.; Flachowsky, H.; Peil, A.; Hanke, M.V.; Liu, B.; Beerhues, L. Differential expression of biphenyl synthase gene family members in fire-blight-infected apple Holsteiner Cox (2012), Plant Physiol., 158, 864-875.
[Qiu 2012] Qiu, X.; Lei, C.; Huang, L.; Li, X.; Hao, H.; Du, Z.; Wang, H.; Ye, H.; Beerhues, L.; Liu, B. Endogenous hydrogen peroxide is a key factor in the yeast extract-induced activation of biphenyl biosynthesis in cell cultures of Sorbus aucuparia (2012), Planta, 235, 217-223.
[Reckwell 2014] Reckwell, D.; Haensch, R.; Schulze, J.; Beerhues, L. Immunolocalization of biphenyl synthase in elicitor-treated cell cultures of Sorbus aucuparia (2014), Acta Hortic., 1056, 307-311.
[Khalil 2015] Khalil, M.N.; Brandt, W.; Beuerle, T.; Reckwell, D.; Groeneveld, J.; Haensch, R.; Gaid, M.M.; Liu, B.; Beerhues, L. O-Methyltransferases involved in biphenyl and dibenzofuran biosynthesis (2015), Plant J., 83, 263-276.
[Stewart 2017] Stewart, C.; Woods, K.; Macias, G.; Allan, A.C.; Hellens, R.P.; Noel, J.P. Molecular architectures of benzoic acid-specific type III polyketide synthases (2017), Acta Crystallogr. Sect. D, 73, 1007-1019 .
[Saini 2017] Saini, S.S.; Teotia, D.; Gaid, M.; Thakur, A.; Beerhues, L.; Sircar, D. Benzaldehyde dehydrogenase-driven phytoalexin biosynthesis in elicitor-treated Pyrus pyrifolia cell cultures (2017), J. Plant Physiol., 215, 154-162 .
[Chizzali 2016] Chizzali, C.; Swiddan, A.K.; Abdelaziz, S.; Gaid, M.; Richter, K.; Fischer, T.C.; Liu, B.; Beerhues, L. Expression of biphenyl synthase genes and formation of phytoalexin compounds in three fire blight-infected Pyrus communis cultivars (2016), PLoS ONE, 11, e0158713 .